Pathway figure: Schematic overview of metabolic pathway for DHS biosynthesis in E
Paper: Cell Factory Design and Culture Process Optimization for Dehydroshikimate Biosynthesis in Escherichia coli. Si-Sun Choi, et al. Front Bioeng Biotechnol. 2019;7:241. PMC6795058, F1
Possible Homo sapiens genes, matched automatically to the figure's text: CYP19A1, PAEP, GALP, FLVCR1, CIT

Caption: Schematic overview of metabolic pathway for DHS biosynthesis in E. coli. Red crosses denote disrupted genes and bold blue arrows denote steps that are overexpressed. Dashed arrows represent two or more steps. G6P, glucose-6-phosphate; PEP, phosphoenolpyruvate; PYR, pyruvate; AcCoA, acetyl-coenzyme A; OAA, oxaloacetate; CIT, citrate; E4P, erythrose4-phosphate; DAHP, 3-deoxy-D-arabinoheptulosonate-7-phosphate; DHQ, 3-de-hydroquinate; DHS, 3-dehydroshikimate; SA, shikimic acid; PCA, protocatechuate; CA, catechol, MA, muconic acid. ptsG, glucose specific sugar: phosphoenolpyruvate phosphotransferase; galP, D-galactose transporter; zwf, glucose-6-phosphate 1-dehydrogenase; tktA, transketolase; tyrR, tyrosine dependent transcriptional regulator; pykF, pyruvate kinase 1; pykA, pyruvate kinase 2; ppsA, phosphoenolpyruvate synthase; pckA, phosphoenolpyruvate carboxykinase; aroG, DAHP synthase; aroF, DAHP synthase; aroB, DHQ synthase; aroD, DHQ dehydratase; aroE, shikimate dehydrogenase: asbFEopt, 3-dehydroshikimate(DHS) dehydratase; pcaG/H, codon-optimized PCA deoxygenase; aroYEopt, codon-optimized PCA decarboxylase; catAEopt, codon-optimized CA 1,2 -dioxygenase.
